Organism: Homo sapiens
Source: UniProt keyword, keyword

Members (127):
A2M, A2ML1, AMBP, ANOS1, APLP2, APP, BIRC5, BIRC6, BIRC7, CARD16, CARD17P, CARD18, CAST, CD109, COL28A1, COL6A3, COL7A1, CPAMD8, CST1, CST11, CST2, CST3, CST4, CST5, CST6, CST7, CST8, CST9, CST9L, CST9LP1, CSTA, CSTB, CSTL1, EPPIN, FETUB, GPC3, HMSD, ITIH1, ITIH2, ITIH3, ITIH4, ITIH5, ITIH6, KNG1, LXN, NAIP, NGF, OPRPN, OVOS1, PAPLN
PEBP1, PI15, PI16, PI3, PZP, R3HDML, RARRES1, RECK, SERPINA1, SERPINA10, SERPINA11, SERPINA12, SERPINA13P, SERPINA2, SERPINA3, SERPINA4, SERPINA5, SERPINA9, SERPINB1, SERPINB10, SERPINB11, SERPINB12, SERPINB13, SERPINB2, SERPINB3, SERPINB4, SERPINB6, SERPINB7, SERPINB8, SERPINB9, SERPINC1, SERPIND1, SERPINE1, SERPINE2, SERPINE3, SERPINF2, SERPING1, SERPINI1, SERPINI2, SIMC1, SLCO1B3, SLCO1B3-SLCO1B7, SLCO1B7, SLPI, SPINK1, SPINK13, SPINK14, SPINK2, SPINK4, SPINK5
SPINK6, SPINK7, SPINK8, SPINK9, SPINT1, SPINT2, SPINT3, SPINT4, SPOCK3, TFPI, TFPI2, TIMP1, TIMP2, TIMP3, TIMP4, WFDC1, WFDC10A, WFDC12, WFDC13, WFDC2, WFDC3, WFDC5, WFDC6, WFDC8, WFIKKN1, WFIKKN2, XIAP

Category: Protease inhibitor